Pathway figure: The PI3K/mTOR signaling pathway
Paper: Tumor mutational analysis of GOG248, a phase II study of temsirolimus or temsirolimus and alternating megestrol acetate and tamoxifen for advanced endometrial cancer (EC): An NRG Oncology/Gynecologic Oncology Group study. Andrea P. Myers, et al. Gynecol Oncol. ;141(1):43-48. PMC5119517, Fig. 1
Automatic matches of the figure's words to Homo sapiens gene names (unchecked): PTEN, TSC2, TSC1, RHEB

Caption: Schematic of the PI3K/mTOR signaling pathway. Figure legend: upon receptor tyrosine kinase (RTK) stimulation, PI3K phosphorylates the lipid moiety PIP2, creating PIP3. AKT is recruited to the membrane, where it is phosphorylated and activated by the mTORC2 complex and PDK. AKT phosphorylates and inhibits the TCS complex, which permits the activation of mTORC1 by RHEB GTPase. The RTK pathway also actives the RAS-ERK pathway and feeds into TSC1/2 regulation. PTEN is a phosphatase and converts PIP2 back to PIP2, inhibiting PI3K signals.
